Protein-S-isoprenylcysteine O-methyltransferase (gene ICMT, UniProt O60725, HMDBP00414, locus 1p36.21); also called Isoprenylcysteine carboxylmethyltransferase, PPMT, Prenylated protein carboxyl methyltransferase, Prenylcysteine carboxyl methyltransferase, pcCMT

Organism: Homo sapiens
EC: 2.1.1.100
Location: Endoplasmic reticulum membrane; Multi-pass membrane protein
General function: Involved in protein C-terminal S-isoprenylcysteine carboxyl O-methyltransferase activity
Specific function: Catalyzes the post-translational methylation of isoprenylated C-terminal cysteine residues.
Domains: ICMT (PF04140)

Reactions:
S-Adenosylmethionine + protein C-terminal S-farnesyl-L-cysteine = S-Adenosylhomocysteine + protein C-terminal S-farnesyl-L-cysteine methyl ester (experimental data)

Pathways:
Terpenoid backbone biosynthesis (map00900)

Associated metabolites:
S-Adenosylmethionine; S-Adenosylhomocysteine

Gene Ontology:
Biological process: liver development; positive regulation of cell proliferation; in utero embryonic development; multicellular organism growth; S-adenosylhomocysteine metabolic process; S-adenosylmethioninamine metabolic process; protein targeting to membrane; regulation of Ras protein signal transduction
Cellular component: integral to membrane; membrane; endoplasmic reticulum; endoplasmic reticulum membrane
Component: intrinsic to membrane; membrane part; integral to membrane; cell part
Function: protein c-terminal carboxyl o-methyltransferase activity; protein c-terminal s-isoprenylcysteine carboxyl o-methyltransferase activity; protein carboxyl o-methyltransferase activity; protein methyltransferase activity; catalytic activity; transferase activity; transferase activity, transferring one-carbon groups; methyltransferase activity
Molecular function: protein C-terminal S-isoprenylcysteine carboxyl O-methyltransferase activity; protein C-terminal carboxyl O-methyltransferase activity; cAMP response element binding protein binding
Process: macromolecule metabolic process; macromolecule modification; protein modification process; post-translational protein modification; metabolic process; protein amino acid alkylation; protein amino acid methylation; c-terminal protein amino acid methylation

References:
PMID 15489334, PMID 9614111, PMID 10649571